Type: synthetic organic

Targets:
1. α2A-adrenoceptor [ADRA2A] (antagonist; pKd 8.9; human; PMID 7996470)
2. α2B-adrenoceptor [ADRA2B] (antagonist; pKd 8.9; human; PMID 7996470)
3. α2C-adrenoceptor [ADRA2C] (antagonist; pKd 10.1; human; PMID 7996470)

Ligand: [3H]MK-912